Equation: 2-[(3S)-amino-3-carboxypropyl]-L-histidyl-[translation elongation factor 2] + 3 S-adenosyl-L-methionine = diphthine-[translation elongation factor 2] + 3 S-adenosyl-L-homocysteine + 3 H(+)
Left side:
- 2-[(3S)-amino-3-carboxypropyl]-L-histidyl-[translation elongation factor 2]: GENERIC:9749; reactive part 2-[(3S)-amino-3-carboxypropyl]-L-histidine residue (CHEBI:73995)
- 3 x S-adenosyl-L-methionine [S-adenosyl-L-methionine zwitterion]: CHEBI:59789; formula C15H23N6O5S, charge 1; SMILES C[S+](CC[C@H]([NH3+])C(=O)[O-])C[C@H]1O[C@@H](n2cnc3c(N)ncnc32)[C@H](O)[C@@H]1O
Right side:
- diphthine-[translation elongation factor 2]: GENERIC:10172; reactive part diphthine residue (CHEBI:82696)
- 3 x S-adenosyl-L-homocysteine [S-adenosyl-L-homocysteine zwitterion]: CHEBI:57856; formula C14H20N6O5S, charge 0; SMILES Nc1ncnc2c1ncn2[C@@H]1O[C@H](CSCC[C@H]([NH3+])C(=O)[O-])[C@@H](O)[C@H]1O
- 3 x H(+) [hydron]: CHEBI:15378; formula H, charge 1; SMILES [H+]
Reaction SMILES (left to right): *N[C@@H](CC1=CN=C(CC[C@H]([NH3+])C(=O)[O-])N1)C(*)=O.C[S+](CC[C@H]([NH3+])C(=O)[O-])C[C@H]1O[C@@H](N2C=NC3=C2N=CN=C3N)[C@H](O)[C@@H]1O.C[S+](CC[C@H]([NH3+])C(=O)[O-])C[C@H]1O[C@@H](N2C=NC3=C2N=CN=C3N)[C@H](O)[C@@H]1O.C[S+](CC[C@H]([NH3+])C(=O)[O-])C[C@H]1O[C@@H](N2C=NC3=C2N=CN=C3N)[C@H](O)[C@@H]1O>>*N[C@@H](CC1=CNC(CC[C@@H](C(=O)[O-])[N+](C)(C)C)=N1)C(*)=O.NC1=NC=NC2=C1N=CN2[C@@H]1O[C@H](CSCC[C@H]([NH3+])C(=O)[O-])[C@@H](O)[C@H]1O.NC1=NC=NC2=C1N=CN2[C@@H]1O[C@H](CSCC[C@H]([NH3+])C(=O)[O-])[C@@H](O)[C@H]1O.NC1=NC=NC2=C1N=CN2[C@@H]1O[C@H](CSCC[C@H]([NH3+])C(=O)[O-])[C@@H](O)[C@H]1O.[H+].[H+].[H+]
Status: approved, chemically balanced.

Enzymes curated in Swiss-Prot (51 proteins, 51 organisms):
- Pyrococcus horikoshii (strain ATCC 700860 / DSM 12428 / JCM 9974 / NBRC 100139 / OT-3): dphB (O58456; experimental; PMID:20873788)
- Aeropyrum pernix (strain ATCC 700893 / DSM 11879 / JCM 9820 / NBRC 100138 / K1): dphB (Q9YDI2)
- Archaeoglobus fulgidus (strain ATCC 49558 / DSM 4304 / JCM 9628 / NBRC 100126 / VC-16): dphB (O29866; by sequence model)
- Haloarcula marismortui (strain ATCC 43049 / DSM 3752 / JCM 8966 / VKM B-1809) (Halobacterium marismortui): dphB (Q5V2B7; by sequence model)
- Halobacterium salinarum (strain ATCC 29341 / DSM 671 / R1): dphB (B0R4W9; by sequence model)
- Halobacterium salinarum (strain ATCC 700922 / JCM 11081 / NRC-1) (Halobacterium halobium): dphB (Q9HQK6; by sequence model)
- Haloquadratum walsbyi (strain DSM 16790 / HBSQ001): dphB (Q18JS3; by sequence model)
- Halorubrum lacusprofundi (strain ATCC 49239 / DSM 5036 / JCM 8891 / ACAM 34): dphB (B9LV13; by sequence model)
- Metallosphaera sedula (strain ATCC 51363 / DSM 5348 / JCM 9185 / NBRC 15509 / TH2): dphB (A4YHI8; by sequence model)
- Methanocaldococcus jannaschii (strain ATCC 43067 / DSM 2661 / JAL-1 / JCM 10045 / NBRC 100440) (Methanococcus jannaschii): dphB (Q58670; by sequence model)
- Methanocella arvoryzae (strain DSM 22066 / NBRC 105507 / MRE50): dphB (Q0W085; by sequence model)
- Methanococcoides burtonii (strain DSM 6242 / NBRC 107633 / OCM 468 / ACE-M): dphB (Q12XB4; by sequence model)
- Methanococcus aeolicus (strain ATCC BAA-1280 / DSM 17508 / OCM 812 / Nankai-3): dphB (A6UU49; by sequence model)
- Methanococcus maripaludis (strain C5 / ATCC BAA-1333): dphB (A4FYP1; by sequence model)
- Methanococcus maripaludis (strain C6 / ATCC BAA-1332): dphB (A9A6D8; by sequence model)
- Methanococcus maripaludis (strain C7 / ATCC BAA-1331): dphB (A6VJP1; by sequence model)
- Methanococcus maripaludis (strain DSM 14266 / JCM 13030 / NBRC 101832 / S2 / LL): dphB (Q6LZN6; by sequence model)
- Methanococcus vannielii (strain ATCC 35089 / DSM 1224 / JCM 13029 / OCM 148 / SB): dphB (A6US81; by sequence model)
- Methanocorpusculum labreanum (strain ATCC 43576 / DSM 4855 / Z): dphB (A2SQF6; by sequence model)
- Methanoculleus marisnigri (strain ATCC 35101 / DSM 1498 / JR1): dphB (A3CWF9; by sequence model)
- Methanopyrus kandleri (strain AV19 / DSM 6324 / JCM 9639 / NBRC 100938): dphB (Q8TXC7; by sequence model)
- Methanoregula boonei (strain DSM 21154 / JCM 14090 / 6A8): dphB (A7IA21; by sequence model)
- Methanosarcina acetivorans (strain ATCC 35395 / DSM 2834 / JCM 12185 / C2A): dphB (Q8TR14; by sequence model)
- Methanosarcina barkeri (strain Fusaro / DSM 804): dphB (Q467Z4; by sequence model)
- Methanosarcina mazei (strain ATCC BAA-159 / DSM 3647 / Goe1 / Go1 / JCM 11833 / OCM 88) (Methanosarcina frisia): dphB (Q8PUH9; by sequence model)
- Methanosphaera stadtmanae (strain ATCC 43021 / DSM 3091 / JCM 11832 / MCB-3): dphB (Q2NFJ8; by sequence model)
- Methanosphaerula palustris (strain ATCC BAA-1556 / DSM 19958 / E1-9c): dphB (B8GIF8; by sequence model)
- Methanospirillum hungatei JF-1 (strain ATCC 27890 / DSM 864 / NBRC 100397 / JF-1): dphB (Q2FQ45; by sequence model)
- Methanothermobacter thermautotrophicus (strain ATCC 29096 / DSM 1053 / JCM 10044 / NBRC 100330 / Delta H) (Methanobacterium thermoautotrophicum): dphB (O27902; by sequence model)
- Methanothrix thermoacetophila (strain DSM 6194 / JCM 14653 / NBRC 101360 / PT) (Methanosaeta thermophila): dphB (A0B879; by sequence model)
- Natronomonas pharaonis (strain ATCC 35678 / DSM 2160 / CIP 103997 / JCM 8858 / NBRC 14720 / NCIMB 2260 / Gabara) (Halobacterium pharaonis): dphB (Q3IS55; by sequence model)
- Pyrobaculum aerophilum (strain ATCC 51768 / DSM 7523 / JCM 9630 / CIP 104966 / NBRC 100827 / IM2): dphB (Q8ZXR9; by sequence model)
- Pyrobaculum calidifontis (strain DSM 21063 / JCM 11548 / VA1): dphB (A3MU14; by sequence model)
- Pyrobaculum islandicum (strain DSM 4184 / JCM 9189 / GEO3): dphB (A1RU15; by sequence model)
- Pyrobaculum neutrophilum (strain DSM 2338 / JCM 9278 / NBRC 100436 / V24Sta) (Thermoproteus neutrophilus): dphB (B1YAU2; by sequence model)
- Pyrococcus abyssi (strain GE5 / Orsay): dphB (Q9UZ31; by sequence model)
- Pyrococcus furiosus (strain ATCC 43587 / DSM 3638 / JCM 8422 / Vc1): dphB (Q8U377; by sequence model)
- Saccharolobus islandicus (strain L.S.2.15 / Lassen #1) (Sulfolobus islandicus): dphB (C3MPQ5; by sequence model)
- Saccharolobus islandicus (strain M.14.25 / Kamchatka #1) (Sulfolobus islandicus): dphB (C3MYP9; by sequence model)
- Saccharolobus islandicus (strain M.16.27) (Sulfolobus islandicus): dphB (C3N5D1; by sequence model)
- Saccharolobus islandicus (strain M.16.4 / Kamchatka #3) (Sulfolobus islandicus): dphB (C4KGZ7; by sequence model)
- Saccharolobus islandicus (strain Y.G.57.14 / Yellowstone #1) (Sulfolobus islandicus): dphB (C3NDY5; by sequence model)
- Saccharolobus islandicus (strain Y.N.15.51 / Yellowstone #2) (Sulfolobus islandicus): dphB (C3NHR8; by sequence model)
- Saccharolobus solfataricus (strain ATCC 35092 / DSM 1617 / JCM 11322 / P2) (Sulfolobus solfataricus): dphB (Q97TX8; by sequence model)
- Staphylothermus marinus (strain ATCC 43588 / DSM 3639 / JCM 9404 / F1): dphB (A3DLV7; by sequence model)
- Sulfurisphaera tokodaii (strain DSM 16993 / JCM 10545 / NBRC 100140 / 7) (Sulfolobus tokodaii): dphB (Q971V1; by sequence model)
- Thermococcus gammatolerans (strain DSM 15229 / JCM 11827 / EJ3): dphB (C5A3K4; by sequence model)
- Thermococcus kodakarensis (strain ATCC BAA-918 / JCM 12380 / KOD1) (Pyrococcus kodakaraensis (strain KOD1)): dphB (Q5JFE7; by sequence model)
- Thermococcus onnurineus (strain NA1): dphB (B6YXP9; by sequence model)
- Thermoplasma acidophilum (strain ATCC 25905 / DSM 1728 / JCM 9062 / NBRC 15155 / AMRC-C165): dphB (Q9HJT0; by sequence model)
- Thermoplasma volcanium (strain ATCC 51530 / DSM 4299 / JCM 9571 / NBRC 15438 / GSS1): dphB (Q979Z8; by sequence model)

Literature: PMID:20873788, PMID:3042777, PMID:15485916, PMID:3346227

Enzyme classification: EC 2.1.1.98, diphthine synthase
Gene Ontology function: GO:0004164 diphthine synthase activity
Cross-references: MetaCyc RXN-14326; KEGG R10306
Comment: Multi-step reaction: RHEA:36419 and RHEA:36423 and RHEA:36427.
Rhea entry RHEA:36415.
